 3-dehydroquinate dehydratase (3-dehydroquinate dehydratase, aroD, UniProt P05194)

Organism: Escherichia coli K-12
EC: 4.2.1.10
Copies in the complex: 2

Function:
Involved in 3-dehydroquinate dehydratase activity. 3-dehydroquinate = 3-dehydroshikimate + H(2)O.

Reactions catalysed:
3-Dehydroquinate => Water + 3-dehydroshikimate